# complement component 4
KEGG ortholog K03989
Symbol: C4

Pathways:
Complement and coagulation cascades (map04610)
Alcoholic liver disease (map04936)
Pertussis (map05133)
Staphylococcus aureus infection (map05150)
Coronavirus disease - COVID-19 (map05171)
Systemic lupus erythematosus (map05322)

Diseases:
Systemic lupus erythematosus (H00080)
Classic complement pathway component defects (H00102)
Schizophrenia (H01649)

Functional classification:
KEGG Orthology (KO) > Brite Hierarchies > Protein families: metabolism > Peptidases and inhibitors
KEGG Orthology (KO) > Brite Hierarchies > Protein families: signaling and cellular processes > Exosome
Peptidases and inhibitors > Peptidase inhibitors > Family I39: alpha2M family
Exosome > Exosomal proteins > Exosomal proteins of hepatic cells
Exosome > Exosomal proteins > Exosomal proteins of other cancer cells

Genes in model organisms:
Homo sapiens (human): C4B_2, C4A_2, C4A, C4B
Mus musculus (house mouse): C4b, C4a
Rattus norvegicus (rat): C4a, C4b
Danio rerio (zebrafish): c4, c4b

References:
Carroll MC et al. Substitution of a single amino acid (aspartic acid for histidine) converts the functional activity of human complement C4B to C4A. Proc Natl Acad Sci U S A 87:6868-72 (1990) PMID:2395880
